MNXR134640: reaction in the MetaNetX namespace

Reaction: dTDP-3-oxo-4,6-dideoxy-D-glucose (MNXM1101298) = dTDP-3-dehydro-6-deoxy-alpha-D-glucose (MNXM2225)
Not balanced or not checked.
Compounds:
- dTDP-3-oxo-4,6-dideoxy-D-glucose (MNXM1101298; seedM:cpd08707)
- dTDP-3-dehydro-6-deoxy-alpha-D-glucose (MNXM2225; chebi:63269), C16H22N2O15P2, charge -2, SMILES CC1=CN([C@H]2C[C@H](O)[C@@H](COP(=O)([O-])OP(=O)([O-])O[C@H]3O[C@H](C)[C@@H](O)C(=O)[C@H]3O)O2)C(=O)NC1=O

The same reaction in each source database:
- ModelSEED rxn04287: dTDP-3-oxo-6-deoxy-D-glucose = dTDP-3-oxo-4,6-dideoxy-D-glucose
